Reaction: L-threo-tetruronate = (2R,3R)-tartrate
Not balanced or not checked.

The same reaction in each source database:
- MetaCyc: L-threo-tetruronate => L-tartrate
- ModelSEED: L-threo-tetruronate = Tartrate

Names: RXN-12110.c

Source identifiers: MetaCyc RXN-12110, ModelSEED rxn22396
MetaNetX MNXR117349
